Curated chemical-gene interactions, Comparative Toxicogenomics Database
Organism: Rattus norvegicus

The compound results in decreased expression of mRNA:
- Acy3, Adora3, Aldh1b1, Amigo2, Angptl2, Ankrd46, Anxa3, Ap3m2, Apol9a, Arrdc2, Bcl2a1, Bcl6b, Bhlhe41, Bhmt, Bmf, Btbd2, C6, Ccnd1, Cdh11, Cflar, Cidec, Cited2, Cited4, Cmpk2, Col1a1, Comt, Crym, Csrp1, Cxcl10, Cxcl12, Cxcl9, Cyp26b1, Dbp, Ddx60, Dhx58, Dnmbp, Dtx3l, Eef2k, Eif2ak2, Fabp7, Fasn, Fbn1, Fgr, Gbp2, Gria3, Hes6, Hsd17b2, Hycc2, Ifit3, Igtp, Inmt, Irf7, Irf9, Irgm, Itgal, Jam3, Klf10, Ldlr, Lepr, Lgals3bp, Lmo7, Lrig3, Lrtm2, Ltc4s, Lum, Ly6c, Marveld1, Mfap4, Mknk2, Mmp2, Mx1, Mx2, Nat8, Nherf1, Nr0b2, Nr1d1, Nrep, Ntf3, Oaf, Oas1a, Oas1b, Oas1i, P2rx7, Pdlim2, Per2, Per3, Pklr, Plek, Ppargc1b, Ppp1r3b, Ppp1r3c, Prss8, Rab27a, Rsad2, RT1-S3, S100a9, Sash3, Scd, Sds, Sez6, Slc2a2, Slc2a5, Slc44a4, Slco2a1, Slfn3, Sorl1, Srebf1, Stat1, Sulf2, Tagln, Tent5a, Thrsp, Tnfrsf14, Tpm2, Trim6, Tsc22d1, Tspan8, Ubd, Usp18, Usp2, Wdr6, Zfp37 (PMID 21161181)

The compound results in increased expression of mRNA:
- Anln, Asf1b, Aurka, Brip1, Ccna2, Ccnd1, Ccne2, Cdc25a, Cdca2, Cdca3, Cdca8, Ercc6l, Exo1, Gtse1, Hjurp, Kifc1, Lmnb1, Lrrn4, Mcm10, Mcm4, Mki67, Mybl2, Ncaph, Orc1, Plat, Rrm2, Smc4, Smtn, Sox9, Spc25, Tgm2, Thbs1, Tm4sf1, TM4SF18, Trip13, Txnip, Uhrf1, Zfp367 (PMID 21161181)
- Gclc, Gclm, Gss (PMID 10978506)
- Prdx1 (PMID 9506838)

The compound results in increased expression of protein:
- Akr1a1, Aldh2, Atp5f1b, Fabp1 (PMID 21161181)
- Gsta3, Gsta5, Gstp1, Gstt1 (PMID 9794803)
- Gclc, Gclm (PMID 15115889)
- Nfe2l2 (PMID 21465251)

The compound results in decreased expression of protein:
- Akr1c14, Aldh2, Aldob, Cat, Ces1d, Fbp1, Got2, Gstm1, Pbld1, Sult1a1, Tf (PMID 21161181)

The compound results in increased activity of protein:
- G6pd, Pgd (PMID 3099627)
- Gclc (PMID 15115889)

The compound results in decreased activity of protein:
- Ppara (PMID 17134953)

Interactions in context:
- the compound inhibits the reaction [PPARA protein binds to ACOX1 promoter] (PMID 17134953)
- Resveratrol inhibits the reaction [the compound inhibits the reaction [PPARA protein binds to ACOX1 promoter]] (PMID 17134953)
- Resveratrol promotes the reaction [the compound inhibits the reaction [PPARA protein binds to ACOX1 promoter]] (PMID 17134953)
- Acetylcysteine inhibits the reaction [the compound inhibits the reaction [Lipopolysaccharides results in increased expression of NOS2 protein]] (PMID 9918918)
- the compound inhibits the reaction [Lipopolysaccharides results in increased expression of NOS2 mRNA] (PMID 9918918)
- the compound inhibits the reaction [Lipopolysaccharides results in increased expression of NOS2 protein] (PMID 9918918)
- the compound inhibits the reaction [TNF protein results in increased expression of NOS2 mRNA] (PMID 7532384)
- the compound inhibits the reaction [TNF protein results in increased expression of NOS2 protein] (PMID 7532384)
- Nitrites inhibits the reaction [[TNF protein results in increased activity of NOS2 protein] which results in increased chemical synthesis of the compound] (PMID 7532384)
- Resveratrol inhibits the reaction [the compound results in decreased activity of PPARA protein] (PMID 17134953)
- Resveratrol promotes the reaction [the compound results in decreased activity of PPARA protein] (PMID 17134953)
- Cycloheximide inhibits the reaction [the compound results in increased expression of PRKCD protein] (PMID 11118818)
- the compound results in increased expression of and results in increased activity of PRKCD protein (PMID 11118818)
- Cycloheximide inhibits the reaction [the compound results in increased expression of PRKCE protein] (PMID 11118818)
- the compound results in increased expression of and results in increased activity of PRKCE protein (PMID 11118818)

Effects on cell and tissue processes:
- the compound results in increased apoptotic DNA fragmentation, in Cells, Cultured, Hepatocytes (PMID 11118818)
- rottlerin inhibits the reaction [the compound results in increased apoptotic DNA fragmentation], in Cells, Cultured, Hepatocytes (PMID 11118818)
- the compound results in increased apoptotic process, in Cells, Cultured, Hepatocytes (PMID 11118818)
- rottlerin inhibits the reaction [the compound results in increased apoptotic process], in Cells, Cultured, Hepatocytes (PMID 11118818)
- Bucladesine promotes the reaction [the compound results in increased cell death], in Liver, Hepatocytes (PMID 6284950)
- Deferoxamine inhibits the reaction [the compound results in increased cell death], in Hepatocytes, Cells, Cultured (PMID 10967318)
- Dexamethasone promotes the reaction [the compound results in increased cell death], in Liver, Hepatocytes (PMID 6284950)
- the compound inhibits the reaction [Cacodylic Acid results in increased cell death], in Cell Line, Liver, Epithelial Cells (PMID 12018983)
- the compound promotes the reaction [Eugenol results in increased cell death], in Cells, Cultured, Hepatocytes (PMID 1991333)
- [the compound results in increased abundance of Reactive Oxygen Species] which results in increased cell death, in Hepatocytes, Cells, Cultured (PMID 10967318)
- the compound results in increased cell death, in Hepatocytes (PMID 2598304)
- the compound results in increased cell death, in Liver, Hepatocytes (PMID 6284950)
- the compound results in increased cell death, in Hepatocytes, Cells, Cultured (PMID 10967318, 2840217)
- Disulfiram promotes the reaction [the compound results in increased cell death], in Hepatocytes (PMID 2598304)
- Disulfiram promotes the reaction [the compound results in increased cell death], in Hepatocytes, Cells, Cultured (PMID 2840217)
- Ditiocarb promotes the reaction [the compound results in increased cell death], in Hepatocytes, Cells, Cultured (PMID 2840217)
- Tocopherols inhibits the reaction [the compound results in increased cell death], in Hepatocytes, Cells, Cultured (PMID 10967318)
- Vitamin E inhibits the reaction [the compound results in increased cell death], in Hepatocytes (PMID 2598304)
- 3,4-dihydro-5-(4-(1-piperidinyl)butoxy)-1(2H)-isoquinolinone inhibits the reaction [the compound results in decreased cellular metabolic process], in Cerebellar Cortex, Neurons, Cells, Cultured (PMID 18627028)
- the compound results in decreased cellular metabolic process, in Cerebellar Cortex, Neurons, Cells, Cultured (PMID 18627028)
- the compound results in decreased glutathione biosynthetic process, in Intestinal Mucosa (PMID 10830784)
- the compound results in increased glutathione transferase activity, in Liver (PMID 9794803)
- [the compound results in increased glutathione transferase activity] which results in increased metabolism of Ethylene Dibromide, in Liver (PMID 9794803)
- [the compound results in increased glutathione transferase activity] which results in increased metabolism of Methylene Chloride, in Liver (PMID 9794803)
- Bucladesine promotes the reaction [the compound results in increased membrane lipid catabolic process], in Liver, Hepatocytes (PMID 6284950)
- Carbonyl Cyanide m-Chlorophenyl Hydrazone inhibits the reaction [[the compound results in increased abundance of Reactive Oxygen Species] which results in increased membrane lipid catabolic process], in Hepatocytes, Cells, Cultured (PMID 10967318)
- Chlorpromazine inhibits the reaction [the compound results in increased membrane lipid catabolic process], in Liver, Hepatocytes (PMID 6284950)
- Deferoxamine inhibits the reaction [the compound results in increased membrane lipid catabolic process], in Hepatocytes, Cells, Cultured (PMID 10967318)
- Dexamethasone promotes the reaction [the compound results in increased membrane lipid catabolic process], in Liver, Hepatocytes (PMID 6284950)
- the compound promotes the reaction [potassium bromate results in increased membrane lipid catabolic process], in Kidney (PMID 1544873)
- [the compound results in increased abundance of Reactive Oxygen Species] which results in increased membrane lipid catabolic process, in Hepatocytes, Cells, Cultured (PMID 10967318)
- the compound results in increased membrane lipid catabolic process, in Hepatocytes (PMID 2598304)
- the compound results in increased membrane lipid catabolic process, in Liver, Hepatocytes (PMID 6284950)
- the compound results in increased membrane lipid catabolic process, in Hepatocytes, Cells, Cultured (PMID 10967318, 2840217)
- Disulfiram inhibits the reaction [the compound results in increased membrane lipid catabolic process], in Hepatocytes (PMID 2598304)
- Disulfiram inhibits the reaction [the compound results in increased membrane lipid catabolic process], in Hepatocytes, Cells, Cultured (PMID 2840217)
- Ditiocarb inhibits the reaction [the compound results in increased membrane lipid catabolic process], in Hepatocytes, Cells, Cultured (PMID 2840217)
- Quinacrine inhibits the reaction [the compound results in increased membrane lipid catabolic process], in Liver, Hepatocytes (PMID 6284950)
- Tocopherols inhibits the reaction [the compound results in increased membrane lipid catabolic process], in Hepatocytes, Cells, Cultured (PMID 10967318)
- Vitamin E inhibits the reaction [the compound results in increased membrane lipid catabolic process], in Hepatocytes (PMID 2598304)
- the compound promotes the reaction [potassium bromate results in increased regulation of organ growth], in Kidney (PMID 1544873)
- the compound results in increased response to oxidative stress, in Cells, Cultured, Hepatocytes (PMID 11118818)

Compound: diethyl maleate (MeSH C014476)
